# Aspergillosis
KEGG disease H01328
Category: Fungal infectious disease

Pulmonary aspergillus infections can be classified based on clinical syndromes into saprophytic infections, allergic disease and invasive disease. Invasive pulmonary aspergillosis, occurring in immunocompromised patients, reflects the most serious disease with a high case-fatality rate. Of the 185 recognized species of Aspergillus, 20 are known to cause infections in humans. Aspergillus fumigatus accounts for about 65 percent of all invasive infections in humans and is the mostly encountered species in pulmonary infections. Aspergillus flavus, Aspergillus niger, Aspergillus terreus and Aspergillus nidulans are less frequently causes of invasive and pulmonary infections.

Genes
  CLEC1A (susceptibility) (C-type lectin domain family 1 member A)
  CLEC7A (susceptibility) (C-type lectin domain containing 7A)

Pathogens
  Aspergillus fumigatus
  Aspergillus flavus
  Aspergillus clavatus

Pathways
  C-type lectin receptor signaling pathway (hsa04625)

Drugs
  Amphotericin B
  Prednisolone sodium phosphate
  Prednisone
  Itraconazole
  Voriconazole
  Posaconazole
  Caspofungin acetate
  Isavuconazonium sulfate

Classification
  Human diseases in ICD-11 classification > 01 Certain infectious or parasitic diseases > Mycoses > 1F20  Aspergillosis
  Genome-based classification of infectious diseases > Fungal infections (mycosis) > Infections caused by ascomycetes

Cross-references
  ICD-11: 1F20
  MeSH: D001228
  MedlinePlus: 001326
  OMIM: 614079

References
  Warris A. The biology of pulmonary aspergillus infections. J Infect 69 Suppl 1:S36-41 (2014) doi:10.1016/j.jinf.2014.07.011
  Stappers MHT et al. Recognition of DHN-melanin by a C-type lectin receptor is required for immunity to Aspergillus. Nature 555:382-386 (2018) PMID:29489751 [CLEC1A]
  Iliev ID et al. Interactions between commensal fungi and the C-type lectin receptor Dectin-1 influence colitis. Science 336:1314-7 (2012) PMID:22674328 [CLEC7A]
